Caption: Proposed metabolic pathway for succinic acid production by A. niger and strategy for strain engineering (the SAP-3 strain). PYC, pyruvate carboxylase; MDH, malate dehydrogenase; FUM, fumarase; FRD, fumarate reductase; AnDCT, C4-dicarboxylate transporter from A. niger; AcDCT, C4-dicarboxylate transporter from A. carbonarius; PDH, pyruvate dehydrogenase; GOX, glucose oxidase; OAH, oxaloacetate hydrolase; TCA cycle, tricarboxylic acid cycle
Paper: Metabolic engineering of Aspergillus niger via ribonucleoprotein-based CRISPR–Cas9 system for succinic acid production from renewable biomass. Lei Yang, et al. Biotechnol Biofuels. 2020;13:206. PMC7737382, F1
Pathway figure: Proposed metabolic pathway for succinic acid production by A
